Relations of Homo sapiens RASD2 in PhosphoSitePlus, through Pathway Commons

RASD2 has its phosphorylation controlled by PRKACA [PMID 23999124, 24719451].